Air Pollutants (part 21 of 72)
Homo sapiens, Comparative Toxicogenomics Database, MeSH D000393

- [Air Pollutants results in increased abundance of Particulate Matter] which results in decreased expression of FASN mRNA (PMID 38156290)
- [Air Pollutants results in increased abundance of Particulate Matter] which results in increased expression of FASN mRNA (PMID 37586242)
- [Air Pollutants results in increased abundance of [Acrolein co-treated with methacrylaldehyde co-treated with alpha-pinene co-treated with Ozone]] which results in increased expression of FASTK mRNA (PMID 32699268)
- [Air Pollutants results in increased abundance of Ozone] which affects the expression of FASTK mRNA (PMID 35430440)
- [Air Pollutants results in increased abundance of Particulate Matter] which results in decreased expression of FASTKD1 mRNA (PMID 37586242)
- [Air Pollutants results in increased abundance of Particulate Matter] which results in decreased expression of FASTKD3 mRNA (PMID 37586242)
- [Air Pollutants results in increased abundance of [Acrolein co-treated with methacrylaldehyde co-treated with alpha-pinene co-treated with Ozone]] which results in increased oxidation of FAT1 mRNA (PMID 32699268)
- [Air Pollutants results in increased abundance of Particulate Matter] which results in decreased expression of FAT1 mRNA (PMID 37586242, 38156290)
- [Air Pollutants results in increased abundance of Particulate Matter analog] which results in decreased expression of FAT2 mRNA (PMID 38156290)
- [Air Pollutants results in increased abundance of Particulate Matter] which results in decreased expression of FAT2 mRNA (PMID 38156290)
- [Air Pollutants results in increased abundance of Particulate Matter analog] which results in decreased expression of FAT4 mRNA (PMID 38156290)
- [Air Pollutants results in increased abundance of Particulate Matter] which results in decreased expression of FAT4 mRNA (PMID 38156290)
- [Air Pollutants results in increased abundance of Ozone] which affects the expression of FAU mRNA (PMID 35430440)
- [Smoke results in increased abundance of Air Pollutants] which results in decreased expression of FAU mRNA (PMID 38245732)
- [Air Pollutants results in increased abundance of Particulate Matter analog] which results in decreased expression of FAXDC2 mRNA (PMID 38156290)
- [Air Pollutants results in increased abundance of Particulate Matter] which results in decreased expression of FAXDC2 mRNA (PMID 38156290)
- [Smoke results in increased abundance of Air Pollutants] which results in decreased expression of FAXDC2 mRNA (PMID 38245732)
- [[Coal results in increased abundance of Smoke] which results in increased abundance of Air Pollutants] which results in increased expression of FBLIM1 mRNA (PMID 26468118)
- [Air Pollutants results in increased abundance of Particulate Matter] which results in decreased expression of FBLL1 mRNA (PMID 38200189)
- [Air Pollutants results in increased abundance of Particulate Matter] which results in increased expression of FBLN1 mRNA (PMID 37586242)
- [Smoke results in increased abundance of Air Pollutants] which results in decreased expression of FBLN1 mRNA (PMID 38245732)
- [Air Pollutants results in increased abundance of Particulate Matter analog] which results in decreased expression of FBLN2 mRNA (PMID 38156290)
- [Air Pollutants results in increased abundance of Particulate Matter] which results in decreased expression of FBLN2 mRNA (PMID 38156290)
- [Air Pollutants results in increased abundance of Particulate Matter analog] which results in decreased expression of FBN1 mRNA (PMID 38156290)
- [Air Pollutants results in increased abundance of Particulate Matter] which results in decreased expression of FBN1 mRNA (PMID 37586242, 38156290)
- [Air Pollutants results in increased abundance of [Acrolein co-treated with methacrylaldehyde co-treated with alpha-pinene co-treated with Ozone]] which results in increased oxidation of FBN2 mRNA (PMID 32699268)
- [Air Pollutants results in increased abundance of Ozone] which affects the expression of FBRS mRNA (PMID 35430440)
- [Air Pollutants results in increased abundance of Particulate Matter] which results in increased expression of FBRS mRNA (PMID 37586242)
- [Air Pollutants results in increased abundance of Ozone] which affects the expression of FBRSL1 mRNA (PMID 35430440)
- [Smoke results in increased abundance of Air Pollutants] which results in increased expression of FBXL12 mRNA (PMID 38245732)
- [Air Pollutants results in increased abundance of Ozone] which affects the expression of FBXL15 mRNA (PMID 35430440)
- [Air Pollutants results in increased abundance of Particulate Matter] which results in decreased expression of FBXL15 mRNA (PMID 38156290)
- [Air Pollutants results in increased abundance of Ozone] which affects the expression of FBXL17 mRNA (PMID 35430440)
- [Air Pollutants results in increased abundance of Ozone] which affects the expression of FBXL18 mRNA (PMID 35430440)
- [Air Pollutants results in increased abundance of [Acrolein co-treated with methacrylaldehyde co-treated with alpha-pinene co-treated with Ozone]] which results in increased oxidation of FBXL19 mRNA (PMID 32699268)
- [Air Pollutants results in increased abundance of Ozone] which affects the expression of FBXL19 mRNA (PMID 35430440)
- [Air Pollutants results in increased abundance of Ozone] which affects the expression of FBXL20 mRNA (PMID 35430440)
- [Air Pollutants results in increased abundance of Ozone] which affects the expression of FBXL22 mRNA (PMID 35430440)
- [Air Pollutants results in increased abundance of Particulate Matter] which results in decreased expression of FBXL3 mRNA (PMID 37586242)
- [Air Pollutants results in increased abundance of [Acrolein co-treated with methacrylaldehyde co-treated with alpha-pinene co-treated with Ozone]] which results in decreased expression of FBXL4 mRNA (PMID 32699268)
- [Air Pollutants results in increased abundance of Particulate Matter] which results in decreased expression of FBXL4 mRNA (PMID 37586242)
- [Air Pollutants results in increased abundance of Particulate Matter] which results in decreased expression of FBXL5 mRNA (PMID 37586242)
- [Air Pollutants results in increased abundance of [Acrolein co-treated with methacrylaldehyde co-treated with alpha-pinene co-treated with Ozone]] which results in increased oxidation of FBXL6 mRNA (PMID 32699268)
- [Air Pollutants results in increased abundance of Particulate Matter analog] which results in decreased expression of FBXL7 mRNA (PMID 38156290)
- [Air Pollutants results in increased abundance of Particulate Matter] which results in decreased expression of FBXL7 mRNA (PMID 38156290)
- [Air Pollutants results in increased abundance of Particulate Matter] which results in decreased expression of FBXO15 mRNA (PMID 38156290)
- [Smoke results in increased abundance of Air Pollutants] which results in increased expression of FBXO15 mRNA (PMID 38245732)
- [Air Pollutants results in increased abundance of Particulate Matter] which results in increased expression of FBXO16 mRNA (PMID 38156290)
- [Air Pollutants results in increased abundance of Particulate Matter] which results in decreased expression of FBXO17 mRNA (PMID 37586242)
- [Air Pollutants results in increased abundance of Particulate Matter] which results in decreased expression of FBXO2 mRNA (PMID 38156290)
- [Smoke results in increased abundance of Air Pollutants] which results in decreased expression of FBXO2 mRNA (PMID 38245732)
- [Air Pollutants results in increased abundance of Particulate Matter] which results in decreased expression of FBXO22 mRNA (PMID 37586242)
- [Air Pollutants results in increased abundance of Ozone] which affects the methylation of FBXO27 gene (PMID 35835166)
- [Air Pollutants results in increased abundance of [Acrolein co-treated with methacrylaldehyde co-treated with alpha-pinene co-treated with Ozone]] which results in decreased expression of and results in increased oxidation of FBXO3 mRNA (PMID 32699268)
- [Air Pollutants results in increased abundance of Particulate Matter] which results in decreased expression of FBXO3 mRNA (PMID 37586242)
- [Air Pollutants results in increased abundance of Particulate Matter] which results in decreased expression of FBXO30 mRNA (PMID 37586242)
- [Air Pollutants results in increased abundance of Particulate Matter analog] which results in decreased expression of FBXO32 mRNA (PMID 38156290)
- [Air Pollutants results in increased abundance of Particulate Matter] which results in decreased expression of FBXO32 mRNA (PMID 38156290)
- [Air Pollutants results in increased abundance of Ozone] which affects the expression of FBXO33 mRNA (PMID 35430440)
- [Air Pollutants results in increased abundance of Particulate Matter] which results in decreased expression of FBXO33 mRNA (PMID 37586242)
- [Air Pollutants results in increased abundance of [Acrolein co-treated with methacrylaldehyde co-treated with alpha-pinene co-treated with Ozone]] which results in increased oxidation of FBXO36 mRNA (PMID 32699268)
- [Smoke results in increased abundance of Air Pollutants] which results in increased expression of FBXO36 mRNA (PMID 38245732)
- [Air Pollutants results in increased abundance of Particulate Matter analog] which results in increased expression of FBXO4 mRNA (PMID 38156290)
- [Air Pollutants results in increased abundance of Particulate Matter] which results in increased expression of FBXO4 mRNA (PMID 38156290)
- [Air Pollutants results in increased abundance of Particulate Matter] which results in decreased expression of FBXO46 mRNA (PMID 37586242)
- [Air Pollutants results in increased abundance of Ozone] which affects the expression of FBXO48 mRNA (PMID 35430440)
- [Smoke results in increased abundance of Air Pollutants] which results in decreased expression of FBXO48 mRNA (PMID 38245732)
- [Air Pollutants results in increased abundance of Particulate Matter] which results in decreased expression of FBXO5 mRNA (PMID 37586242, 38156290)
- [Air Pollutants results in increased abundance of Particulate Matter] which results in decreased expression of FBXO6 mRNA (PMID 37586242)
- [Air Pollutants results in increased abundance of Particulate Matter] which results in increased expression of FBXO7 mRNA (PMID 38200189)
- [Air Pollutants results in increased abundance of Particulate Matter] which results in decreased expression of FBXO8 mRNA (PMID 37586242)
- [Air Pollutants results in increased abundance of Particulate Matter] which results in increased expression of FBXW10B mRNA (PMID 38156290)
- [Smoke results in increased abundance of Air Pollutants] which results in decreased expression of FBXW11 mRNA (PMID 38245732)
- [Air Pollutants results in increased abundance of Particulate Matter] which results in increased expression of FBXW4 mRNA (PMID 38156290)
- [Air Pollutants results in increased abundance of Ozone] which affects the expression of FBXW5 mRNA (PMID 35430440)
- [Air Pollutants results in increased abundance of Ozone] which affects the expression of FBXW7 mRNA (PMID 35430440)
- [Air Pollutants results in increased abundance of Particulate Matter] which results in increased expression of FBXW8 mRNA (PMID 38156290)
- [Smoke results in increased abundance of Air Pollutants] which results in increased expression of FBXW9 mRNA (PMID 38245732)
- FCAMR gene SNP results in increased susceptibility to [Vehicle Emissions results in increased abundance of Air Pollutants] (PMID 28355232)
- [Air Pollutants results in increased abundance of Ozone] which affects the expression of FCER1A mRNA (PMID 35430440)
- [Air Pollutants results in increased abundance of Ozone] which affects the expression of FCER1G mRNA (PMID 35430440)
- [Air Pollutants results in increased abundance of Particulate Matter] which results in decreased expression of FCER1G mRNA (PMID 38200189)
- [Smoke results in increased abundance of Air Pollutants] which results in increased expression of FCGBP mRNA (PMID 38245732)
- [[Coal results in increased abundance of Smoke] which results in increased abundance of Air Pollutants] which results in increased expression of FCGR2A mRNA (PMID 26468118)
- [Air Pollutants results in increased abundance of Particulate Matter] which results in decreased expression of FCGR3B mRNA (PMID 38200189)
- [Air Pollutants results in increased abundance of Ozone] which affects the expression of FCGRT mRNA (PMID 35430440)
- [Air Pollutants results in increased abundance of Ozone] which affects the expression of FCHO1 mRNA (PMID 35430440)
- [Air Pollutants results in increased abundance of Ozone] which affects the expression of FCHSD1 mRNA (PMID 35430440)
- [Air Pollutants results in increased abundance of Particulate Matter analog] which results in increased expression of FCMR mRNA (PMID 38156290)
- [Air Pollutants results in increased abundance of Particulate Matter] which results in increased expression of FCMR mRNA (PMID 38156290)
- [Air Pollutants results in increased abundance of Particulate Matter] which results in decreased expression of FCN1 mRNA (PMID 38200189)
- [Air Pollutants results in increased abundance of [Acrolein co-treated with methacrylaldehyde co-treated with alpha-pinene co-treated with Ozone]] which affects the expression of and affects the oxidation of FDFT1 mRNA (PMID 32699268)
- [Air Pollutants results in increased abundance of [Acrolein co-treated with methacrylaldehyde co-treated with alpha-pinene co-treated with Ozone]] which results in decreased expression of FDFT1 protein (PMID 32699268)
- [Air Pollutants results in increased abundance of Ozone] which affects the expression of FDPS mRNA (PMID 35430440)
- [Air Pollutants results in increased abundance of Particulate Matter] which results in decreased expression of FDX1 mRNA (PMID 37586242)
- [Air Pollutants results in increased abundance of Ozone] which affects the expression of FECH mRNA (PMID 35430440)
- [Air Pollutants results in increased abundance of Particulate Matter] which results in decreased expression of FECH mRNA (PMID 37586242)
- [Air Pollutants results in increased abundance of Particulate Matter] which results in decreased expression of FEM1C mRNA (PMID 37586242)
- [Air Pollutants results in increased abundance of Particulate Matter] which results in decreased expression of FEN1 mRNA (PMID 37586242)
- [Air Pollutants results in increased abundance of Particulate Matter analog] which results in decreased expression of FER1L4 mRNA (PMID 38156290)
- [Air Pollutants results in increased abundance of Particulate Matter] which results in decreased expression of FER1L4 mRNA (PMID 38156290)
- [Air Pollutants results in increased abundance of Particulate Matter] which results in decreased expression of FERD3L mRNA (PMID 38200189)
- [Air Pollutants results in increased abundance of [Acrolein co-treated with methacrylaldehyde co-treated with alpha-pinene co-treated with Ozone]] which results in decreased expression of FERMT1 mRNA (PMID 32699268)
- [Smoke results in increased abundance of Air Pollutants] which results in decreased expression of FERMT1 mRNA (PMID 38245732)
- [Air Pollutants results in increased abundance of [Acrolein co-treated with methacrylaldehyde co-treated with alpha-pinene co-treated with Ozone]] which results in increased oxidation of FERMT2 mRNA (PMID 32699268)
- [Air Pollutants results in increased abundance of Particulate Matter] which results in decreased expression of FERMT2 mRNA (PMID 37586242)
- [Air Pollutants results in increased abundance of Ozone] which affects the expression of FES mRNA (PMID 35430440)
- [Air Pollutants results in increased abundance of Ozone] which affects the expression of FEZ2 mRNA (PMID 35430440)
- [[Coal results in increased abundance of Smoke] which results in increased abundance of Air Pollutants] which results in decreased expression of FEZ2 mRNA (PMID 26468118)
- [Air Pollutants results in increased abundance of Nitrogen Dioxide] which affects the methylation of FEZF2 gene (PMID 38723642)
- [Air Pollutants results in increased abundance of Particulate Matter] which affects the methylation of FEZF2 gene (PMID 38723642)
- [Air Pollutants results in increased abundance of Particulate Matter] which results in decreased expression of FGB mRNA (PMID 38156290)
- [Air Pollutants results in increased abundance of Particulate Matter] which results in increased expression of FGB mRNA (PMID 37586242)
- FGB gene SNP affects the reaction [Air Pollutants results in increased expression of IL6 protein] (PMID 19750100)
- [Air Pollutants results in increased abundance of Particulate Matter] which results in increased expression of FGD1 mRNA (PMID 38156290)
- [Air Pollutants results in increased abundance of Ozone] which affects the expression of FGD3 mRNA (PMID 35430440)
- [Air Pollutants results in increased abundance of Particulate Matter] which results in increased expression of FGD3 mRNA (PMID 37586242)
- [Air Pollutants results in increased abundance of [Acrolein co-treated with methacrylaldehyde co-treated with alpha-pinene co-treated with Ozone]] which results in increased expression of FGD4 mRNA (PMID 32699268)
- [Air Pollutants results in increased abundance of Particulate Matter] which results in decreased expression of FGD4 mRNA (PMID 38156290)
- [Air Pollutants results in increased abundance of Particulate Matter] which results in decreased expression of FGD5-AS1 mRNA (PMID 37586242)
- [Air Pollutants results in increased abundance of Particulate Matter] which results in decreased expression of FGD6 mRNA (PMID 38156290)
- [Air Pollutants results in increased abundance of Particulate Matter analog] which results in decreased expression of FGF1 mRNA (PMID 38156290)
- [Air Pollutants results in increased abundance of Particulate Matter] which results in decreased expression of FGF1 mRNA (PMID 38156290)
- [Air Pollutants results in increased abundance of Particulate Matter] which results in decreased methylation of FGF1 gene (PMID 36442402)
- [Air Pollutants results in increased abundance of Particulate Matter] which results in increased expression of FGF1 mRNA (PMID 36442402)
- [Air Pollutants results in increased abundance of Particulate Matter] which results in decreased methylation of FGF11 gene (PMID 36442402)
- [Smoke results in increased abundance of Air Pollutants] which results in increased expression of FGF14-AS2 mRNA (PMID 38245732)
- [Air Pollutants results in increased abundance of Particulate Matter] which results in decreased expression of FGF18 mRNA (PMID 38156290)
- [Air Pollutants results in increased abundance of [Acrolein co-treated with methacrylaldehyde co-treated with alpha-pinene co-treated with Ozone]] which results in decreased expression of FGF2 mRNA (PMID 32699268)
- [Air Pollutants results in increased abundance of Particulate Matter] which results in increased expression of FGF2 mRNA (PMID 38156290)
- [Air Pollutants results in increased abundance of Particulate Matter] which results in increased expression of FGF8 mRNA (PMID 37586242)
- [Air Pollutants results in increased abundance of Particulate Matter] which results in decreased methylation of FGF9 gene (PMID 36442402)
- [Air Pollutants results in increased abundance of Particulate Matter] which results in increased expression of FGF9 mRNA (PMID 36442402)
- [Air Pollutants results in increased abundance of Particulate Matter] which results in decreased expression of FGFBP1 mRNA (PMID 38156290)
- [Air Pollutants results in increased abundance of [Acrolein co-treated with methacrylaldehyde co-treated with alpha-pinene co-treated with Ozone]] which affects the expression of FGFR1 mRNA (PMID 32699268)
- [Air Pollutants results in increased abundance of Particulate Matter] which results in increased expression of FGFR1 mRNA (PMID 36442402)
- [Air Pollutants results in increased abundance of Particulate Matter analog] which results in decreased expression of FGFR2 mRNA (PMID 38156290)
- [Air Pollutants results in increased abundance of Particulate Matter] which results in decreased expression of FGFR2 mRNA (PMID 38156290)
- [Air Pollutants results in increased abundance of Particulate Matter] which results in decreased methylation of FGFR2 gene (PMID 36442402)
- [Air Pollutants results in increased abundance of Particulate Matter] which results in increased expression of FGFR2 mRNA (PMID 36442402)
- [Air Pollutants results in increased abundance of Particulate Matter analog] which results in decreased expression of FGFR3 mRNA (PMID 38156290)
- [Air Pollutants results in increased abundance of Particulate Matter] which results in decreased expression of FGFR3 mRNA (PMID 38156290)
- [Air Pollutants results in increased abundance of Particulate Matter] which results in increased expression of FGFR3 mRNA (PMID 37586242)
- [Air Pollutants results in increased abundance of Particulate Matter] which results in decreased methylation of FGFR4 gene (PMID 36442402)
- [Air Pollutants results in increased abundance of Particulate Matter] which results in increased expression of FGFR4 mRNA (PMID 36442402)
- [Air Pollutants results in increased abundance of [Acrolein co-treated with methacrylaldehyde co-treated with alpha-pinene co-treated with Ozone]] which results in increased oxidation of FGFRL1 mRNA (PMID 32699268)
- [Air Pollutants results in increased abundance of Particulate Matter] which results in increased expression of FGFRL1 mRNA (PMID 37586242)
- [Smoke results in increased abundance of Air Pollutants] which results in decreased expression of FGFRL1 mRNA (PMID 38245732)
- [Air Pollutants results in increased abundance of Particulate Matter analog] which results in decreased expression of FGG mRNA (PMID 38156290)
- [Air Pollutants results in increased abundance of Particulate Matter] which results in decreased expression of FGG mRNA (PMID 38156290)
- [Air Pollutants results in increased abundance of Particulate Matter] which results in increased expression of FGG mRNA (PMID 37586242)
- [Air Pollutants results in increased abundance of Particulate Matter] which results in decreased expression of FH mRNA (PMID 37586242)
- [Smoke results in increased abundance of Air Pollutants] which results in increased expression of FHAD1 mRNA (PMID 38245732)
- [Air Pollutants results in increased abundance of Ozone] which affects the expression of FHDC1 mRNA (PMID 35430440)
- [Air Pollutants results in increased abundance of Particulate Matter analog] which results in decreased expression of FHIP1A mRNA (PMID 38156290)
- [Air Pollutants results in increased abundance of Ozone] which affects the expression of FHIP1B mRNA (PMID 35430440)
- [Air Pollutants results in increased abundance of Particulate Matter] which results in decreased expression of FHL2 mRNA (PMID 37586242)
- [Air Pollutants results in increased abundance of Particulate Matter analog] which results in decreased expression of FHOD1 mRNA (PMID 38156290)
- [Air Pollutants results in increased abundance of Particulate Matter] which results in decreased expression of FHOD1 mRNA (PMID 38156290)
- [Air Pollutants results in increased abundance of Particulate Matter] which results in decreased expression of FHOD3 mRNA (PMID 37586242)
- [Air Pollutants results in increased abundance of Particulate Matter analog] which results in decreased expression of FIBIN mRNA (PMID 38156290)
- [Air Pollutants results in increased abundance of Particulate Matter] which results in decreased expression of FIBIN mRNA (PMID 38156290)
- [Smoke results in increased abundance of Air Pollutants] which results in decreased expression of FIBIN mRNA (PMID 38245732)
- [Air Pollutants results in increased abundance of Particulate Matter] which results in decreased expression of FIBP mRNA (PMID 37586242)
- [Air Pollutants results in increased abundance of Particulate Matter] which results in increased expression of FICD mRNA (PMID 38156290)
- [Air Pollutants results in increased abundance of Particulate Matter] which results in decreased expression of FIG4 mRNA (PMID 37586242)
- [Air Pollutants results in increased abundance of Ozone] which affects the expression of FIGNL1 mRNA (PMID 35430440)
- [Air Pollutants results in increased abundance of [Acrolein co-treated with methacrylaldehyde co-treated with alpha-pinene co-treated with Ozone]] which results in increased expression of FILIP1L mRNA (PMID 32699268)
- [Air Pollutants results in increased abundance of Particulate Matter analog] which results in decreased expression of FILIP1L mRNA (PMID 38156290)
- [Air Pollutants results in increased abundance of Particulate Matter] which results in decreased expression of FILIP1L mRNA (PMID 26382838, 38156290)
- [Air Pollutants results in increased abundance of [Acrolein co-treated with methacrylaldehyde co-treated with alpha-pinene co-treated with Ozone]] which results in increased expression of FIRRM mRNA (PMID 32699268)
- [Air Pollutants results in increased abundance of Particulate Matter] which results in decreased expression of FIRRM mRNA (PMID 37586242)
- [Air Pollutants results in increased abundance of Particulate Matter] which results in decreased expression of FIS1 mRNA (PMID 37586242)
- [Air Pollutants results in increased abundance of Particulate Matter analog] which results in decreased expression of FJX1 mRNA (PMID 38156290)
- [Air Pollutants results in increased abundance of Particulate Matter] which results in decreased expression of FJX1 mRNA (PMID 38156290)
- [Air Pollutants results in increased abundance of Particulate Matter] which results in increased expression of FKBP10 mRNA (PMID 37586242)
- [Air Pollutants results in increased abundance of Particulate Matter] which results in decreased expression of FKBP14 mRNA (PMID 37586242)
- [Air Pollutants results in increased abundance of Particulate Matter] which results in decreased expression of FKBP1B mRNA (PMID 37586242, 38156290)
- [Air Pollutants results in increased abundance of Ozone] which affects the expression of FKBP3 mRNA (PMID 35430440)
- [Smoke results in increased abundance of Air Pollutants] which results in decreased expression of FKBP3 mRNA (PMID 38245732)
- [Air Pollutants results in increased abundance of Particulate Matter] which results in increased expression of FKBP4 mRNA (PMID 38156290)
- [Air Pollutants results in increased abundance of Particulate Matter analog] which results in decreased expression of FKBP5 mRNA (PMID 38156290)
- [Air Pollutants results in increased abundance of Particulate Matter] which results in decreased expression of FKBP5 mRNA (PMID 38156290)
- [Air Pollutants results in increased abundance of Particulate Matter] which results in increased expression of FKBP6 mRNA (PMID 37586242)
- [Air Pollutants results in increased abundance of Particulate Matter analog] which results in decreased expression of FKBP7 mRNA (PMID 38156290)
- [Air Pollutants results in increased abundance of Particulate Matter] which results in decreased expression of FKBP7 mRNA (PMID 38156290)
- [Air Pollutants results in increased abundance of Particulate Matter analog] which results in decreased expression of FKBP8 mRNA (PMID 38156290)
- [Air Pollutants results in increased abundance of Particulate Matter] which results in decreased expression of FKBP8 mRNA (PMID 38156290)
- [Air Pollutants results in increased abundance of Particulate Matter] which results in increased expression of FKBP8 mRNA (PMID 37586242, 38200189)
- [Air Pollutants results in increased abundance of Ozone] which affects the expression of FKBP9 mRNA (PMID 35430440)
- [Air Pollutants results in increased abundance of [Acrolein co-treated with methacrylaldehyde co-treated with alpha-pinene co-treated with Ozone]] which results in increased oxidation of FKRP mRNA (PMID 32699268)
- [Air Pollutants results in increased abundance of [Acrolein co-treated with methacrylaldehyde co-treated with alpha-pinene co-treated with Ozone]] which results in decreased expression of and results in increased oxidation of FKTN mRNA (PMID 32699268)
- [Air Pollutants results in increased abundance of Particulate Matter] which results in decreased expression of FKTN mRNA (PMID 37586242)
- [Smoke results in increased abundance of Air Pollutants] which results in increased expression of FLACC1 mRNA (PMID 38245732)
- [Air Pollutants results in increased abundance of [Acrolein co-treated with methacrylaldehyde co-treated with alpha-pinene co-treated with Ozone]] which results in increased oxidation of FLAD1 mRNA (PMID 32699268)
- [Air Pollutants results in increased abundance of Ozone] which affects the expression of FLI1 mRNA (PMID 35430440)
- [Air Pollutants results in increased abundance of [Acrolein co-treated with methacrylaldehyde co-treated with alpha-pinene co-treated with Ozone]] which results in increased oxidation of FLII mRNA (PMID 32699268)
- [Air Pollutants results in increased abundance of Particulate Matter] which results in decreased expression of FLNA mRNA (PMID 38200189)
- [Air Pollutants results in increased abundance of Particulate Matter] which results in decreased expression of FLNC mRNA (PMID 37586242)
- [Air Pollutants results in increased abundance of Particulate Matter] which results in increased expression of FLNC mRNA (PMID 38156290)
- [Air Pollutants results in increased abundance of [Acrolein co-treated with methacrylaldehyde co-treated with alpha-pinene co-treated with Ozone]] which results in increased expression of and results in increased oxidation of FLOT2 mRNA (PMID 32699268)
- [Air Pollutants results in increased abundance of Particulate Matter] which results in decreased expression of FLOT2 mRNA (PMID 38156290)
- [Air Pollutants results in increased abundance of [Acrolein co-treated with methacrylaldehyde co-treated with alpha-pinene co-treated with Ozone]] which results in decreased expression of FLRT3 mRNA (PMID 32699268)
- [Air Pollutants results in increased abundance of Particulate Matter] which results in decreased expression of FLRT3 mRNA (PMID 38156290)
